Transcription factor: SP4 (Sp4 transcription factor)
Species: Homo sapiens
Database: HTRIdb
Content: experimentally verified transcription factor binding to human genes, grouped by technique and paper

Electrophoretic Mobility Shift Assay, PMID 16574784 (1):
KDR
